Pathway figure: Modification of the Nrf-2 and NFKB signaling pathways by phytochemicals upregulates antioxidant and detoxification enzymes and suppresses inflammation
Paper: Adaptive Cellular Stress Pathways as Therapeutic Targets of Dietary Phytochemicals: Focus on the Nervous System. Jaewon Lee, et al. Pharmacol Rev. 2014 Jul;66(3):815-868. PMC4081729, F5
Candidate Homo sapiens genes, from OCR of the figure and alias matching: KEAP1, CUL3, SOD2, BCL2, MAF

Caption: Modification of the Nrf-2 and NF-κB signaling pathways by phytochemicals upregulates antioxidant and detoxification enzymes and suppresses inflammation. The Nrf2 pathway can be activated by the phytochemical sulforaphane in at least two ways, one involving interaction of sulforaphane with the SHs between Keap1 and Nrf2, and the other involving phosphorylation of Nrf2. Once freed from Keap1, Nrf2 translocates into the nucleus, where it induces the expression of genes encoding proteins involved in glutathione synthesis, antioxidant enzymes, phase 2 detoxification enzymes, and proteins involved in NADPH synthesis. Oxidative stress and ligands for TNFRs and TLRs activate upstream IKKs, resulting in phosphorylation of IκB that is normally bound to the inactive NF-κB dimer (p50 and p65) in the cytoplasm. IκB is then targeted for proteasomal degradation and NF-κB then moves into the nucleus, where it induces the expression of inflammatory cytokines as well as genes encoding proteins such as SOD2 and Bcl2 involved in adaptive stress responses. Curcumin can inhibit NF-κB in inflammatory immune cells, whereas other phytochemicals may activate NF-κB in some cell types (e.g., neurons) to enhance stress resistance. ARE, antioxidant response element; IKK, Iκ-B kinase; Maf, musculoaponeurotic fibrosarcoma oncogene homolog; NEMO, NF-κB essential modulator; NLS, nuclear localization signal; TLR, Toll-like receptor; TNFR, tumor necrosis factor receptor; Ub, ubiquitin.
